CLEC12B (C-type lectin domain family 12 member B)
Homo sapiens, PhosphoSitePlus regulatory sites

Protein type: Membrane protein, integral; Receptor, misc.
UniProt: Q2HXU8

Modified sites with a known effect (1):
- Y7 phosphorylation: _MSEEVTyATLTFQD | function: molecular association, regulation; activity, inhibited | protein binding: SHP-2 (induced); SHP-1 (induced) | note: inhibition of NK cell cytotoxicity | PMID 17562706
